Pathway figure: Asp metabolism after enteral administration within the small intestine (a) and liver (b) and postulated metabolic pathway of Ala in periportal hepatocytes
Paper: AGC2 (Citrin) Deficiency—From Recognition of the Disease till Construction of Therapeutic Procedures. Takeyori Saheki, et al. Biomolecules. 2020 Aug;10(8):1100. PMC7465890, F10
Automatic matches of the figure's words to Homo sapiens gene names (unchecked): MAL, CIT, CP

Caption: Schematic diagram of Asp metabolism after enteral administration within the small intestine (a) and liver (b) and postulated metabolic pathway of Ala in periportal hepatocytes. From [].
